Compound: Alprostadil alfadex
KEGG compound C13548
Also called: G 511

[Properties]
  Formula: C36H60O30. C20H34O5
  Exact mass: 1326.5576
  Mol weight: 1327.3246

[Cross-references]
  CAS: 55648-20-9
  PubChem: 853913
  ChEBI: 34532
  NIKKAJI: J421.492G
